Curated chemical-gene interactions, Comparative Toxicogenomics Database
Organism: Mus musculus

The compound results in increased expression of mRNA:
- Bax, Cdkn1a, Gadd45a, Gadd45g, Parp1, Ppp1r15a, Trp53 (PMID 28973540)
- Casp3, Casp7, Casp9 (PMID 34787021)

The compound results in decreased expression of mRNA:
- Atrx, Exo1, Ogg1, Rad17, Rad9a, Terf1, Topbp1, Ung, Xrcc1 (PMID 28973540)

The compound results in decreased expression of protein:
- Exo1, Ogg1, Pttg1, Xrcc1 (PMID 28973540)
- Bcl2, Cat (PMID 34787021)

The compound results in increased expression of protein:
- Bax, Parp1, Ppp1r15a (PMID 28973540)

The compound results in increased cleavage of protein:
- Casp3 (PMID 34787021)

Interactions in context:
- APP gene mutant form results in increased susceptibility to the compound (PMID 25926793)
- [Dexrazoxane co-treated with the compound] results in increased expression of ATRX protein (PMID 28973540)
- Dexrazoxane inhibits the reaction [the compound results in decreased expression of ATRX mRNA] (PMID 28973540)
- Dexrazoxane inhibits the reaction [the compound results in increased expression of BAX mRNA] (PMID 28973540)
- Dexrazoxane inhibits the reaction [the compound results in increased expression of BAX protein] (PMID 28973540)
- Dexrazoxane inhibits the reaction [the compound results in increased expression of CDKN1A mRNA] (PMID 28973540)
- Dexrazoxane inhibits the reaction [the compound results in decreased expression of EXO1 mRNA] (PMID 28973540)
- Dexrazoxane inhibits the reaction [the compound results in decreased expression of EXO1 protein] (PMID 28973540)
- [Dexrazoxane co-treated with the compound] results in increased expression of FEN1 mRNA (PMID 28973540)
- Dexrazoxane inhibits the reaction [the compound results in increased expression of GADD45A mRNA] (PMID 28973540)
- Dexrazoxane inhibits the reaction [the compound results in increased expression of GADD45G mRNA] (PMID 28973540)
- Dexrazoxane inhibits the reaction [the compound results in decreased expression of OGG1 mRNA] (PMID 28973540)
- Dexrazoxane inhibits the reaction [the compound results in decreased expression of OGG1 protein] (PMID 28973540)
- Dexrazoxane inhibits the reaction [the compound results in increased expression of PARP1 mRNA] (PMID 28973540)
- Dexrazoxane inhibits the reaction [the compound results in increased expression of PARP1 protein] (PMID 28973540)
- Dexrazoxane inhibits the reaction [the compound results in increased expression of PPP1R15A mRNA] (PMID 28973540)
- Dexrazoxane inhibits the reaction [the compound results in increased expression of PPP1R15A protein] (PMID 28973540)
- Dexrazoxane inhibits the reaction [the compound results in decreased expression of PTTG1 protein] (PMID 28973540)
- Dexrazoxane inhibits the reaction [the compound results in decreased expression of RAD17 mRNA] (PMID 28973540)
- [Dexrazoxane co-treated with the compound] results in increased expression of RAD51 mRNA (PMID 28973540)
- Dexrazoxane inhibits the reaction [the compound results in decreased expression of RAD9A mRNA] (PMID 28973540)
- Dexrazoxane inhibits the reaction [the compound results in decreased expression of TERF1 mRNA] (PMID 28973540)
- Dexrazoxane inhibits the reaction [the compound results in decreased expression of TOPBP1 mRNA] (PMID 28973540)
- Dexrazoxane inhibits the reaction [the compound results in increased expression of TRP53 mRNA] (PMID 28973540)
- Dexrazoxane inhibits the reaction [the compound results in decreased expression of UNG mRNA] (PMID 28973540)
- [Dexrazoxane co-treated with the compound] results in increased expression of XPC mRNA (PMID 28973540)
- Dexrazoxane inhibits the reaction [the compound results in decreased expression of XRCC1 mRNA] (PMID 28973540)
- Dexrazoxane inhibits the reaction [the compound results in decreased expression of XRCC1 protein] (PMID 28973540)
- [Dexrazoxane co-treated with the compound] results in increased expression of XRCC6 mRNA (PMID 28973540)

Effects on cell and tissue processes:
- Amifostine promotes the reaction [the compound results in increased apoptotic DNA fragmentation], in Spleen, Cells (PMID 11813290)
- the compound results in increased apoptotic DNA fragmentation, in Spleen, Cells (PMID 11813290)
- Amifostine inhibits the reaction [the compound results in increased apoptotic process], in Liver, Cells (PMID 11813290)
- the compound results in increased apoptotic process, in Liver, Cells (PMID 11813290)
- the compound results in increased apoptotic process, in Myocytes, Cardiac, Cell Line, Transformed (PMID 34787021)
- the compound results in increased cell death, in Intestine, Large, Cell Line, Tumor (PMID 17187072)
- the compound results in increased cell death, in Lower Extremity (PMID 17187072)
- the compound results in decreased cellular metabolic process, in Myocytes, Cardiac, Cell Line, Transformed (PMID 34787021)
- the compound affects glutathione metabolic process, in Myocytes, Cardiac, Cell Line, Transformed (PMID 34787021)
- [the compound affects glutathione metabolic process] which results in decreased abundance of Glutathione, in Myocytes, Cardiac, Cell Line, Transformed, Intracellular Space (PMID 34787021)
- the compound results in increased lactate dehydrogenase activity, in Myocytes, Cardiac, Cell Line, Transformed, Extracellular Fluid (PMID 34787021)
- the compound results in increased lipid oxidation, in Myocytes, Cardiac, Cell Line, Transformed (PMID 34787021)
- [the compound results in increased lipid oxidation] which results in increased abundance of Malondialdehyde, in Myocytes, Cardiac, Cell Line, Transformed, Intracellular Space (PMID 34787021)
- the compound results in increased membrane lipid catabolic process, in Lung, Microsomes (PMID 6411900)
- the compound results in increased membrane lipid catabolic process, in Kidney, Microsomes (PMID 6411900)
- Dexrazoxane inhibits the reaction [the compound results in increased positive regulation of apoptotic process], in Bone Marrow (PMID 28973540)
- the compound results in increased positive regulation of apoptotic process, in Bone Marrow (PMID 28973540)
- Dexrazoxane inhibits the reaction [the compound results in increased positive regulation of reactive oxygen species biosynthetic process], in Bone Marrow (PMID 28973540)
- the compound results in increased positive regulation of reactive oxygen species biosynthetic process, in Bone Marrow (PMID 28973540)
- the compound inhibits the reaction [Vitamin A results in increased positive regulation of retinoic acid receptor signaling pathway], in Embryo, Mammalian, Fibroblasts, Cell Line (PMID 26820057)
- the compound results in increased reactive oxygen species metabolic process, in Myocytes, Cardiac, Cell Line, Transformed (PMID 34787021)
- [the compound results in increased reactive oxygen species metabolic process] which results in increased abundance of Reactive Oxygen Species, in Myocytes, Cardiac, Cell Line, Transformed, Intracellular Space (PMID 34787021)
- the compound results in decreased retinoic acid receptor signaling pathway, in Embryo, Mammalian, Mesoderm, Multipotent Stem Cells (PMID 31652400)
- the compound results in decreased smoothened signaling pathway, in 3T3 Cells (PMID 31652400)
- the compound results in decreased superoxide dismutase activity, in Myocytes, Cardiac, Cell Line, Transformed, Intracellular Space (PMID 34787021)

Compound: Idarubicin (MeSH D015255)
